A KEGG ortholog group

Functional classification
  KEGG Orthology (KO) > Not Included in Pathway or Brite > Unclassified: signaling and cellular processes > Signaling proteins

The ortholog described above: paralemmin-1
KEGG ortholog K27972
Symbol: PALM

Genes in model organisms
  Homo sapiens (human): PALM
  Mus musculus (house mouse): Palm
  Rattus norvegicus (rat): Palm
  Danio rerio (zebrafish): palm1b, palm1a

References
  Gauthier-Campbell C et al. Regulation of dendritic branching and filopodia formation in hippocampal neurons by specific acylated protein motifs. Mol Biol Cell 15:2205-17 (2004) PMID:14978216
  Kutzleb C et al. Paralemmin, a prenyl-palmitoyl-anchored phosphoprotein abundant in neurons and implicated in plasma membrane dynamics and cell process formation. J Cell Biol 143:795-813 (1998) PMID:9813098
